Relations of Homo sapiens FMO1 in Recon X, through Pathway Commons
Pathway Commons derived these pairs by rule from the database's reactions. Any PMIDs belong to those reactions, and may not test the pair.

FMO1 controls consumption of selenomethionine.
FMO1 controls production of Selenomethionine se-oxide.